selenoprotein S
KEGG ortholog K14025
Symbol: SELS, VIMP

Pathways:
* Protein processing in endoplasmic reticulum (map04141)

Genes in model organisms:
* Homo sapiens (human): SELENOS
* Mus musculus (house mouse): Selenos
* Rattus norvegicus (rat): Selenos
* Danio rerio (zebrafish): selenos

References:
* Schulze A et al. The ubiquitin-domain protein HERP forms a complex with components of the endoplasmic reticulum associated degradation pathway. J Mol Biol 354:1021-7 (2005) doi:10.1016/j.jmb.2005.10.020
* Ye Y et al. A membrane protein complex mediates retro-translocation from the ER lumen into the cytosol. Nature 429:841-7 (2004) doi:10.1038/nature02656
